MNXR159543: reaction in the MetaNetX namespace

Reaction: Lipomannoside (MNXM1092078) + trans,octa-cis-decaprenyl phosphate (MNXM1371455) = (E,E,E,E,E,E,E,Z,Z) decaprenyl mannose phosphate (MNXM5384) + Phosphatidylinositol mannoside tetra-mannose (tuberculosis) (MNXM7656)
Not balanced or not checked.

The same reaction in each source database:
- BiGG MANT1: (E,E,E,E,E,E,E,Z,Z) decaprenyl phosphate + Lipomannoside = Phosphatidylinositol mannoside tetra-mannose (tuberculosis) + (E,E,E,E,E,E,E,Z,Z) decaprenyl mannose phosphate
